TIAM1 (T-cell lymphoma invasion and metastasis 1)
Signalling relations curated in SPIKE. Organism: Homo sapiens.

- Member of: RhoGEFs (family)
- Upstream: HRAS activates (+) TIAM1 by physical interaction [Karnoub 2008, PMID 18568040] [Lambert 2002, PMID 12134164]
- Downstream: TIAM1 activates (+) RAC1 [Worthylake 2000, PMID 11130063]
- Interacts with: YWHAG (Y2H) [PMID 15324660, 17145710]; PARD3 (IP) [PMID 17053785]; CFTR (Y2H) [PMID 17145710]; PRKCG (IP) [PMID 16713569]